MNXR204213: reaction in the MetaNetX namespace

Reaction: alpha-maltotriose (MNXM1104527) + maltose = alpha-maltotetraose (MNXM1104617) + D-glucose (MNXM1364061)
Mass and charge balanced.
Compounds:
- alpha-maltotriose (MNXM1104527; chebi:27931), C18H32O16, charge 0, SMILES OC[C@H]1O[C@H](O[C@H]2[C@H](O)[C@@H](O)[C@@H](O[C@H]3[C@H](O)[C@@H](O)[C@@H](O)O[C@@H]3CO)O[C@@H]2CO)[C@H](O)[C@@H](O)[C@@H]1O
- maltose (named as in the source reaction)
- alpha-maltotetraose (MNXM1104617; chebi:61988), C24H42O21, charge 0, SMILES OC[C@H]1O[C@H](O[C@H]2[C@H](O)[C@@H](O)[C@@H](O[C@H]3[C@H](O)[C@@H](O)[C@@H](O[C@H]4[C@H](O)[C@@H](O)[C@@H](O)O[C@@H]4CO)O[C@@H]3CO)O[C@@H]2CO)[C@H](O)[C@@H](O)[C@@H]1O
- D-glucose (MNXM1364061; chebi:4167), C6H12O6, charge 0, SMILES OC[C@H]1OC(O)[C@H](O)[C@@H](O)[C@@H]1O

The same reaction in each source database:
- VMH AMALT1: Maltose + maltotriose => D-glucose + Maltotetraose
